A KEGG ortholog group

Reactions catalysed
- FMN + H2O <=> Riboflavin + Orthophosphate (R00548)
- 5-Amino-6-(5'-phospho-D-ribitylamino)uracil + H2O <=> 5-Amino-6-(1-D-ribitylamino)uracil + Orthophosphate (R07280)

Pathways
- Riboflavin metabolism (map00740)
- Metabolic pathways (map01100)
- Biosynthesis of secondary metabolites (map01110)
- Biosynthesis of cofactors (map01240)

Modules
- Riboflavin biosynthesis, plants and bacteria, GTP => riboflavin/FMN/FAD (M00125)

Functional classification
- Enzymes > 3. Hydrolases > 3.1  Acting on ester bonds > 3.1.3  Phosphoric-monoester hydrolases > 3.1.3.102  FMN hydrolase
- Enzymes > 3. Hydrolases > 3.1  Acting on ester bonds > 3.1.3  Phosphoric-monoester hydrolases > 3.1.3.104  5-amino-6-(5-phospho-D-ribitylamino)uracil phosphatase

The ortholog described above: FMN hydrolase / 5-amino-6-(5-phospho-D-ribitylamino)uracil phosphatase
KEGG ortholog K20861
Symbol: ybjI
EC: 3.1.3.102, 3.1.3.104

Genes in model organisms
- Escherichia coli K-12 MG1655: ybjI

Cross-references
- RN: R00548 R07280
- COG: COG0561
- GO: 0090711 0043726

References
- Kuznetsova E et al. Genome-wide analysis of substrate specificities of the Escherichia coli haloacid dehalogenase-like phosphatase family. J Biol Chem 281:36149-61 (2006) doi:10.1074/jbc.M605449200
- Haase I et al. Enzymes from the haloacid dehalogenase (HAD) superfamily catalyse the elusive dephosphorylation step of riboflavin biosynthesis. Chembiochem 14:2272-5 (2013) doi:10.1002/cbic.201300544
